Reactions of a pathway with the enzymes measured for them
1. S-Adenosyl-L-methionine + 2,7,4'-Trihydroxyisoflavanone <-> S-Adenosyl-L-homocysteine + 2,7-Dihydroxy-4'-methoxyisoflavanone
   2,7,4'-trihydroxyisoflavanone 4'-O-methyltransferase (EC 2.1.1.212): Glycyrrhiza echinata HI4'OMT (Q84KK6); Medicago truncatula HI4'OMT (Q29U70); Pisum sativum HMM1 (O24305), HMM2 (P0DH60)
2. S-Adenosyl-L-methionine + (+)-6a-Hydroxymaackiain <-> S-Adenosyl-L-homocysteine + Pisatin
   (+)-6a-hydroxymaackiain 3-O-methyltransferase (EC 2.1.1.270): Glycyrrhiza echinata HI4'OMT (Q84KK6); Medicago truncatula HI4'OMT (Q29U70); Pisum sativum HMM1 (O24305), HMM2 (P0DH60)
3. S-Adenosyl-L-methionine + Genistein <-> S-Adenosyl-L-homocysteine + Prunetin
   kaempferol 4'-O-methyltransferase (EC 2.1.1.155): Dianthus caryophyllus
4. S-Adenosyl-L-methionine + Genistein <-> S-Adenosyl-L-homocysteine + Biochanin A
5. S-Adenosyl-L-methionine + Daidzein <-> S-Adenosyl-L-homocysteine + Formononetin
6. 2,7,4'-Trihydroxyisoflavanone <-> H2O + Daidzein
   2-hydroxyisoflavanone dehydratase (EC 4.2.1.105): Glycine max HIDH (Q5NUF3); Glycyrrhiza echinata
7. NADP+ + Dihydrobiochanin A <-> H+ + NADPH + Biochanin A
8. H+ + NADPH + O2 + (6aR,11aR)-3,9-Dihydroxypterocarpan <-> H2O + NADP+ + (6aS,11aS)-3,6a,9-Trihydroxypterocarpan
9. NADP+ + 2'-Hydroxydihydrodaidzein <-> H+ + NADPH + 2'-Hydroxydaidzein
10. Dimethylallyl diphosphate + (6aS,11aS)-3,6a,9-Trihydroxypterocarpan <-> Diphosphate + 2-Dimethylallyl-(6aS,11aS)-3,6a,9-trihydroxypterocarpan
11. Dimethylallyl diphosphate + (6aS,11aS)-3,6a,9-Trihydroxypterocarpan <-> Diphosphate + 4-Dimethylallyl-(6aS,11aS)-3,6a,9-trihydroxypterocarpan
12. UDP-D-glucose + Biochanin A <-> UDP + Biochanin A-beta-D-glucoside
   Hexosyltransferases (EC 2.4.1): Medicago truncatula UGT78G1 (A6XNC6)
13. UDP-D-glucose + Genistein <-> UDP + Genistein 7-O-beta-D-glucoside
   Hexosyltransferases (EC 2.4.1): Medicago truncatula UGT78G1 (A6XNC6)
14. O2 + 2-Oxoglutarate + Naringenin <-> H2O + CO2 + Succinate + Apigenin
15. UDPglucose + Genistein <-> UDP + Genistein 7-O-beta-D-glucoside
   isoflavone 7-O-glucosyltransferase (EC 2.4.1.170): Glycine max
16. UDPglucose + Biochanin A <-> UDP + Biochanin A-beta-D-glucoside
17. Malonyl-CoA + Biochanin A-beta-D-glucoside <-> Coenzyme A + Biochanin A 7-O-(6-O-malonyl-beta-D-glucoside)
18. 2,5,7,4'-Tetrahydroxyisoflavanone <-> H2O + Genistein
   2-hydroxyisoflavanone dehydratase (EC 4.2.1.105): Glycine max HIDH (Q5NUF3); Glycyrrhiza echinata
19. 2,7-Dihydroxy-4'-methoxyisoflavanone <-> H2O + Formononetin
   2-hydroxyisoflavanone dehydratase (EC 4.2.1.105): Glycine max HIDH (Q5NUF3); Glycyrrhiza echinata
20. H+ + NADPH + O2 + Biochanin A <-> H2O + NADP+ + 2'-Hydroxybiochanin A
   isoflavone 2'-hydroxylase (EC 1.14.14.90): Medicago truncatula CYP81E7 (Q6WNR0)
21. H+ + NADPH + O2 + Formononetin <-> H2O + NADP+ + 2'-Hydroxyformononetin
   isoflavone 2'-hydroxylase (EC 1.14.14.90): Medicago truncatula CYP81E7 (Q6WNR0)
22. H+ + NADPH + O2 + Formononetin <-> H2O + NADP+ + Calycosin
   isoflavone 3'-hydroxylase (EC 1.14.14.88): Medicago truncatula CYP81E9 (Q6WNQ9)
23. H+ + NADPH + O2 + Daidzein <-> H2O + NADP+ + 2'-Hydroxydaidzein
24. H+ + NADPH + O2 + 2-Dimethylallyl-(6aS,11aS)-3,6a,9-trihydroxypterocarpan <-> 2 H2O + NADP+ + Glyceollin III
25. H+ + NADPH + O2 + 2-Dimethylallyl-(6aS,11aS)-3,6a,9-trihydroxypterocarpan <-> 2 H2O + NADP+ + (-)-Glyceollin II
26. 2 H+ + 2 NADPH + O2 + Apigenin <-> H2O + 2 NADP+ + 2-Hydroxy-2,3-dihydrogenistein
27. H+ + NADPH + O2 + Genistein <-> H2O + NADP+ + 2'-Hydroxygenistein
28. H+ + NADPH + 2'-Hydroxyformononetin <-> NADP+ + Vestitone
29. 2-Hydroxy-2,3-dihydrogenistein <-> H2O + Genistein

Pathway: Isoflavonoid biosynthesis (SABIO-RK).
Class: Biosynthesis of Other Secondary Metabolites